MNXR203790: reaction in the MetaNetX namespace

Reaction: AH2 + 3,3',5-triiodothyronamine = iodide + A + 3,3'-diiodothyronamine
Not balanced or not checked.
Compounds:
- AH2 (MNXM1105763; chebi:17499), H4*, charge 0, SMILES [H][*]([H])([H])[H]
- 3,3',5-triiodothyronamine (MNXM8091; chebi:233426), C14H13I3NO2, charge 1, SMILES [NH3+]CCC1=CC(I)=C(OC2=CC=C(O)C(I)=C2)C(I)=C1
- iodide (MNXM1371248; chebi:16382), I, charge -1, SMILES [I-]
- A (MNXM35; chebi:13193), H4*, charge 0, SMILES [H][*]([H])([H])[H]
- 3,3'-diiodothyronamine (MNXM6770; chebi:233341), C14H14I2NO2, charge 1, SMILES [NH3+]CCC1=CC(I)=C(OC2=CC=C(O)C(I)=C2)C=C1

The same reaction in each source database:
- Rhea 83811: 3,3'-diiodothyronamine + iodide + A + H(+) = 3,3',5-triiodothyronamine + AH2
